# b-PEA (made or released through DDC)
Organism: Homo sapiens

Receptors in cell-cell communication lists:
- TAAR1 (Trace amine-associated receptor 1): listed by CellPhoneDB v5; Signaling by Serotonin/Dopamine; ligand-receptor